Regulator: MYRF (myelin regulatory factor)
Species: Homo sapiens
Database: CollecTRI2
Regulator class: DNA-binding transcription factor
Content: signed links from curated resources and from text mining of abstracts (ExTRI2); counts in brackets are statements of an increase or a decrease

Activated targets (12):
- ACACB (acetyl-CoA carboxylase beta): ExTRI2; PMID 12642900
- CCL2 (C-C motif chemokine ligand 2): ExTRI2 (2 up, 0 down); PMID 36127734
- CITED2 (Cbp/p300 interacting transactivator with ED-rich tail 2): ExTRI2; PMID 36013096
- CRBN (cereblon): ExTRI2; PMID 37856545
- DUSP15 (dual specificity phosphatase 15): ExTRI2 (4 up, 0 down); PMID 27532821, 36730342
- HNRNPD (heterogeneous nuclear ribonucleoprotein D): ExTRI2; PMID 36127734
- MAG (myelin associated glycoprotein): ExTRI2; PMID 22956843
- MBP (myelin basic protein): ExTRI2 (2 up, 0 down); PMID 33166664, 37813042, 36853588, 22956843
- MOG (myelin oligodendrocyte glycoprotein): ExTRI2; PMID 33166664, 22956843
- MYOG (myogenin): ExTRI2; PMID 12694204, 10370140
- PLP1 (proteolipid protein 1): ExTRI2; PMID 34230963, 33166664
- S100B (S100 calcium binding protein B): ExTRI2; PMID 34615523

Repressed targets (1):
- NES (nestin): ExTRI2 (1 up, 1 down); PMID 8088440

Targets with no sign in the literature, given a positive sign by the database's default rules (9):
- FBXW7 (F-box and WD repeat domain containing 7): ExTRI2; PMID 36853588
- TCEAL7 (transcription elongation factor A like 7): ExTRI2; PMID 35336819
- ISG15 (ISG15 ubiquitin like modifier): ExTRI2; PMID 36675045
- ADAM2 (ADAM metallopeptidase domain 2): ExTRI2; PMID 23065232
- TMEM98 (transmembrane protein 98): ExTRI2; PMID 31700225
- GLTP (glycolipid transfer protein): ExTRI2; PMID 37191854
- MYH7B (myosin heavy chain 7B): NTNU Curated; PMID 22638570
- FBN1 (fibrillin 1): ExTRI2; PMID 33646289
- FBN2 (fibrillin 2): ExTRI2; PMID 33646289
